COL7A1
Organism: Homo sapiens

Complexes listed under this subunit:
1. Collagen type VII trimer: COL7A1 [ComplexPortal; PMID 17876790, 14755292, 1916105]